Pathway figure: WNT1-Inducible Signaling Pathway Protein-1 Activates Diverse Cell Survival Pathways and Blocks Doxorubicin-induced Cardiomyocyte Death
Paper: WNT1-Inducible Signaling Pathway Protein-1 Activates Diverse Cell Survival Pathways and Blocks Doxorubicin-induced Cardiomyocyte Death. Balachandar Venkatesan, et al. Cell Signal. ;22(5):809-820. PMC2885703, F11
Candidate Homo sapiens genes, from OCR of the figure and alias matching: PTEN, BAX, GSK3B, CTNNB1

Caption: While the cell death pathways regulated by DOX are highlighted in red, the pro-survival effects of WISP1 are shown in blue. Few of the many signal transduction pathways that still needs investigation are highlighted in purple. The results here demonstrate that the CCN family member WNT1-Inducible Signaling Pathway Protein-1 (WISP1) can significantly inhibit doxorubicin (DOX)-induced cardiomyocyte death via activation of diverse cell survival pathways. WISP1 inhibits DOX-mediated p53 activation, p38MAPK and JNK phosphorylation, mitochondrial translocation of Bax, release of cytochrome c, activation of caspase-3, and suppression of Bcl-2 and Bcl-xL expression in cardiomyocytes. Further, WISP1 induces PI3K-dependent Akt activation, PI3K-Akt-dependent Survivin expression, GSK3β phosphorylation, β-catenin nuclear translocation, and its own induction.
